Revealing the Metabolic Flexibility of “Candidatus Accumulibacter phosphatis” through Redox Cofactor Analysis and Metabolic Network Modeling
Revealing the Metabolic Flexibility of “Candidatus Accumulibacter phosphatis” through Redox Cofactor Analysis and Metabolic Network Modeling. Leonor Guedes da Silva, et al. Appl Environ Microbiol. 2020 Dec;86(24):e00808-20. PMC7688218, F4

Different optimum redox balancing strategies for Accumulibacter under anaerobic conditions. (A) When little glycogen is degraded and is not enough to reduce all acetate to PHB, the glyoxylate shunt as recommended previously () is the most optimal way to provide electrons required for the PHB pathway. (B) When the stoichiometric amount of glycogen is degraded for acetate reduction to PHB, there is no need to operate any part of the TCA cycle to balance redox and only PHB is then produced, as proposed previously (). (C) When more glycogen than needed for acetate reduction is degraded, the reductive TCA branch can be used as proposed previously () for GAOs to sink electrons in more reduced PHAs (e.g., PHV and PH2MV). These flux distributions are unique; at the optimum (minimal CO2 production), no flux variability is observed (see Document S5).
